Reaction: NAD+ + 2 H2O + L-1-Pyrroline-3-hydroxy-5-carboxylate <-> NADH + H+ + L-erythro-4-Hydroxyglutamate (SABIO-RK)
Pathways: Arginine and proline metabolism; Metabolic pathways
KEGG Reaction: R04444